Ortholog: ATP-dependent RNA helicase DDX31/DBP7
KEGG ortholog K14806
Symbol: DDX31, DBP7
EC: 5.6.2.7

[Functional classification]
  KEGG Orthology (KO) > Brite Hierarchies > Protein families: metabolism > Protein phosphatases and associated proteins
  KEGG Orthology (KO) > Brite Hierarchies > Protein families: genetic information processing > Ribosome biogenesis
  Enzymes > 5. Isomerases > 5.6  Isomerases altering macromolecular conformation > 5.6.2  Enzymes altering nucleic acid conformation > 5.6.2.7  DEAD-box RNA helicase
  Protein phosphatases and associated proteins > Protein serine/threonine phosphatases > Phosphoprotein phosphatases (PPPs) > Protein phosphatase-1 > PP1-interacting proteins (PIPs)
  Ribosome biogenesis > Eukaryotic type > Pre-60S particles > Helicases

[Genes in model organisms]
  Homo sapiens (human): DDX31
  Mus musculus (house mouse): Ddx31
  Drosophila melanogaster (fruit fly): CG8611
  Saccharomyces cerevisiae (budding yeast): DBP7
  Arabidopsis thaliana (thale cress): AT2G40700
  Rattus norvegicus (rat): Ddx31
  Danio rerio (zebrafish): ddx31
  Schizosaccharomyces pombe (fission yeast): dbp7
  Oryza sativa japonica (Japanese rice): OsJ_16855

[Cross-references]
  COG: COG0513
  GO: 0003724

[References]
  Bernstein KA et al. Comprehensive mutational analysis of yeast DEXD/H box RNA helicases involved in large ribosomal subunit biogenesis. Mol Cell Biol 26:1195-208 (2006) PMID:16449635
  Daugeron MC and Linder P. Dbp7p, a putative ATP-dependent RNA helicase from Saccharomyces cerevisiae, is required for 60S ribosomal subunit assembly. RNA 4:566-81 (1998) PMID:9582098
